EC 1.1.3.4: glucose oxidase (BRENDA) (part 9 of 13)

Molecular weight:
- 120000 Da (native PAGE); Penicillium amagasakiense [Witt 2000]
- 120000 Da (recombinant enzyme, native PAGE); Penicillium amagasakiense [Witt 1998]
- 120000 SDS-PAGE, wild-type and mutant enzyme Y169C/A211C; Cladosporium neopsychrotolerans [Ge 2020]
- 126000 Da (gel filtration); Talaromyces variabilis [Garzillo 1995]
- 130000 Da; Penicillium expansum [Kim 2005]
- 130000-150000 Da (aglyco-GOD, gel filtration, native PAGE); Penicillium amagasakiense [Kim 1991]
- 136000 Da (x * 136000 deglycosylated recombinant enzyme, SDS-PAGE); Aspergillus niger [Seymour 2002]
- 140000 Da (native enzyme, gel filtration); Aspergillus niger [Ritter 2013]
- 146000 Da (x * 146000, deglycosylated recombinant enzyme with PEG-350 reagent, SDS-PAGE); Aspergillus niger [Seymour 2002]
- 148000 Da (gel filtration); Penicillium sp. [Simpson 2007]
- 148000 Da (gel filtration on Superdex 200); Talaromyces pinophilus [Rando 1997]
- 150000 Da; Aspergillus niger [Meng 2014]
- 150000-153000 Da (periodate-oxidized enzyme); Aspergillus niger [Nakamura 1976]
- 150000-153000 Da (sedimentation and diffusion data); Aspergillus niger [Nakamura 1976, Pazur 1966]
- 152000 Da (SDS-PAGE); Aspergillus niger [Bankar 2009]
- 152800 Da (electron microscopy); Talaromyces pinophilus [Rando 1997]
- 154000 Da (crystalline enzyme); Aspergillus niger [Bentley 1963]
- 155000 Da (x * 155000, wild-type enzyme, SDS-PAGE); Aspergillus niger [Seymour 2002]
- 157000 Da (PAGE under non-dissociating conditions, glycosylated enzyme); Aspergillus niger [Kalisz 1991]
- 158000-160000 Da (gel filtration); Aspergillus niger [Tsuge 1975]
- 158000-160000 Da (sedimentation equilibrium centrifugation); Penicillium amagasakiense [Yoshimura 1971]
- 159000 Da (calculated value based on Stokes' radius and sedimentation coefficient); Talaromyces pinophilus [Rando 1997]
- 160000 Da; Aspergillus niger, Penicillium amagasakiense [Bright 1975, Wong 2008, Marin-Navarro 2015, Sattari 2013]
- 160000 Da (SDS-PAGE); Aspergillus niger [Jagathy 2017]
- 160000 Da (about); Aspergillus niger [Kovacevic 2014]
- 160000 Da (gel filtration); Aspergillus niger [Tsuge 1975, Gouda 2003, Jithendar 2015]
- 160000 Da (gel filtration on Sephacryl S-300); Talaromyces pinophilus [Rando 1997]
- 160000 Da (sedimentation equilibrium studies); Penicillium amagasakiense [Yoshimura 1971]
- 167000 Da (glycosylated enzyme, PAGE under non-dissociating conditions); Penicillium amagasakiense [Kalisz 1997]
- 175000 Da (gel filtration); Talaromyces variabilis [Crognale 2006]
- 175000-180000 Da (gel filtration); Phanerodontia chrysosporium, Penicillium chrysogenum [Kelley 1988, Kelley 1986, Eriksson 1987]
- 176000 Da (glycosylated enzyme, gel filtration); Penicillium amagasakiense [Kalisz 1997]
- 180000 Da (SDS-PAGE); Aspergillus tubingensis [Kriaa 2020b]
- 180000 Da (gel filtration, overestimation may be due to hydrodynamic properties of the enzyme); Phanerodontia chrysosporium [Kelley 1988, Kelley 1986]
- 180000 Da (native enzyme); Aspergillus niger [Xu 2017]
- 182200 Da (x * 182200, PEGylated enzyme, SDS-PAGE); Aspergillus niger [Ritter 2013]
- 186000 Da; Aspergillus niger [Bright 1975]
- 211000 Da (x * 211000, deglycosylated recombinant enzyme with PEG-5000 reagent, SDS-PAGE); Aspergillus niger [Seymour 2002]
- 290000 Da (gel filtration); Pleurotus ostreatus [Shin 1993]
- 320000 Da (x * 320000, recombinant enzyme expressed in yeast, SDS-PAGE); Aspergillus niger [Seymour 2002]
- 45000 Da (4 * 45000, 2 polypeptide chains linked by disulfide bond, sedimentation equilibrium centrifugation, treatment with guanidine-HCl and 2-mercaptoethanol); Penicillium amagasakiense [Yoshimura 1971]
- 45100 Da (1 * 45100); Streptomyces coelicolor [van Bloois 2009]
- 60000 Da (2 * 60000, SDS-PAGE); Penicillium amagasakiense [Witt 2000]
- 60000 Da (2 * 60000, SDS-PAGE, recombinant enzyme); Penicillium amagasakiense [Witt 1998]
- 60000 Da (2 * 60000, aglyco-GOD, SDS-PAGE); Penicillium amagasakiense [Kim 1991]
- 62000 Da (2 * 62000, SDS-PAGE); Talaromyces variabilis [Garzillo 1995]
- 64600 calculated from sequence; Cladosporium neopsychrotolerans [Ge 2020]
- 669000 Da (PEGylated enzyme, gel filtration); Aspergillus niger [Ritter 2013]
- 67000 Da (x * 67000, SDS-PAGE); Helicoverpa armigera [Tang 2012]
- 69000 Da (SDS-PAGE); Aspergillus niger [Belyad 2018]
- 70000 Da (2 * 70000, SDS-PAGE); Penicillium sp. [Simpson 2007]
- 70000 Da (2 * 70000, glyco-GOD, SDS-PAGE); Penicillium amagasakiense [Kim 1991]
- 70000 Da (4 * 70000, SDS-PAGE); Pleurotus ostreatus [Shin 1993]
- 70000 Da (SDS-PAGE); Spodoptera exigua [Afshar 2010]
- 72000 Da (2 * 72000, SDS-PAGE); Penicillium chrysogenum [Eriksson 1987]
- 72000 Da (2 * 72000, recombinant enzyme, SDS-PAGE); Penicillium amagasakiense [Courjean 2011]
- 75000 Da (x * 75000, SDS-PAGE); Aspergillus niger [Hatzinikolaou 1996]
- 77000 Da (2 * 77000, native enzyme, SDS-PAGE); Aspergillus niger [Courjean 2011]
- 77700 Da (2 * 77700, SDS-PAGE, confirmed by electron-microscopic examinations); Talaromyces pinophilus [Rando 1997]
- 79000 Da (2 * 79000, SDS-PAGE); Aspergillus niger [Tsuge 1975]
- 80000 Da (2 * 80000); Aspergillus niger [Wong 2008]
- 80000 Da (2 * 80000, PAGE under dissociating conditions, glycosylated enzyme); Aspergillus niger [Kalisz 1991]
- 80000 Da (2 * 80000, identical, SDS-PAGE); Phanerodontia chrysosporium [Kelley 1988]
- 80000 Da (SDS-PAGE, recombinant enzyme); Aspergillus niger [Khadivi Derakshan 2017]
- 82000 Da (2 * 82000, recombinant enzyme, SDS-PAGE); Talaromyces variabilis [Crognale 2006]
- 86400 Da (2 * 86400, native enzyme, SDS-PAGE); Aspergillus niger [Ritter 2013]
- 87100 Da (x * 87100, SDS-PAGE); Aspergillus niger [Takegawa 1989]
- 90000-130000 Da (recombinant glycosylated Aga2GOx fusion protein, native PAGE); Aspergillus niger [Blazic 2013]
- 91000 Da (SDS-PAGE); Goffeauzyma gastrica [Yuivar 2017]
- 94000 Da (SDS-PAGE); Aspergillus niger [Guo 2010]

pH optimum:
- 80% activity at pH 3.0; Penicillium expansum [Kim 2005]
- 2-9 (pH profile of soluble and insoluble enzyme complexes, overview); Aspergillus niger [Jan 2006]
- 4; Aspergillus niger [Wu 2017]
- 4-4.5 (initial rate); Talaromyces funiculosus [Semashko 2003]
- 4-5; Aspergillus niger [Altikatoglu 2010]
- 4-6; Talaromyces pinophilus [Rando 1997]
- 4.5; Aspergillus tubingensis [Kriaa 2020b]
- 4.5-6.5 (glycosylated and deglycosylated enzyme); Penicillium amagasakiense [Kalisz 1997]
- 4.6-5; Phanerodontia chrysosporium [Kelley 1988, Kelley 1986]
- 5; Talaromyces purpureogenus, Aspergillus niger [Nakamatsu 1975, Tribst 2014]
- 5 (assay at); Penicillium adametzii, Aspergillus niger [Eryomin 2006, Zhang 2011, Vuong 2016]
- 5 (enzyme immobilized on mycelium pellets); Aspergillus sp. [Karube 1977]
- 5 (enzyme immobilized onto alumina); Aspergillus niger [Alberti 1982]
- 5 (recombinant mutant B11); Aspergillus niger [Blazic 2013]
- 5 (the maximum enzymatic activity of copolymer-conjugated GOD (poly(N-isopropylacrylamide-co-methacrylic acid-co-octadecylacrylate)-conjugated GOD) is observed around pH 5.0 and the value is about 40% of that of native GOD); Aspergillus niger [Jo 2009]
- 5-6; Penicillium chrysogenum, Aspergillus niger [Eriksson 1987, Bankar 2009]
- 5-6 (10 min oxidation-assay of beta-D-glucose); Talaromyces funiculosus [Semashko 2003]
- 5-6 (native and deglycosylated enzyme); Aspergillus niger [Takegawa 1989]
- 5-7 (recombinant enzyme); Aspergillus niger [Belyad 2018]
- 5.1 (assay at); Aspergillus niger [Ritter 2013, Halalipour 2017]
- 5.1-7 (assay at); Penicillium amagasakiense [Suraniti 2013]
- 5.2-6.2 (recombinant enzyme); Penicillium amagasakiense [Witt 1998]
- 5.2-7 (immobilized on silk fibroin); Bombyx mori [Demura 1989]
- 5.4; Penicillium chrysogenum [Bhatti 2009]
- 5.5; unidentified, Aspergillus niger [Woodward 1985, Pazur 1966, Bhatti 2006]
- 5.5 (assay at); Aspergillus niger [Cao 2012, Seehuber 2013]
- 5.5 (free enzyme); Aspergillus niger [Cho 1978]
- 5.5 (glyco-GOD); Penicillium amagasakiense [Kim 1991]
- 5.5 (immobilized on polyacrylamide); Aspergillus niger [Szajani 1987]
- 5.5 (recombinant enzyme); Penicillium sp. MX3343, Aspergillus niger [Yuan 2020, Khadivi Derakshan 2017]
- 5.5-6; Aspergillus niger, Pleurotus ostreatus [Kalisz 1990, Shin 1993, Kalisz 1991]
- 5.5-7.4 (assay at); Aspergillus niger [Kovacevic 2014]
- 5.6; Aspergillus niger, Penicillium amagasakiense [Rogalski 1988, Kunst 1984, Bentley 1963]
- 5.6 (assay at); Aspergillus niger [Kagan 2013]
- 5.6 (pH-dependence of individual reaction steps); Penicillium chrysogenum [Bright 1969]
- 5.6-5.8 (crystalline enzyme); Aspergillus niger [Bentley 1963]
- 5.7 (soluble enzyme); Bombyx mori [Demura 1989]
- 5.8 (assay at); Aspergillus niger [Sattari 2013]
- 5.8 (immobilized and free form of the enzyme); Penicillium janthinellum [Kozhukharova 1988]
- 5.9 (soluble enzyme and immobilized enzyme in collagen); Aspergillus niger [Constantinides 1973]
- 6; Talaromyces variabilis, Aspergillus niger [Garzillo 1995, Guo 2010, Jithendar 2015, Jagathy 2017]
- 6 (aglyco-GOD); Penicillium amagasakiense [Kim 1991]
- 6 (assay at); Aspergillus niger, Penicillium amagasakiense [Ferreira 2005, Witt 2000, Kalisz 1991, Ansari 2016, Balistreri 2016, Marin-Navarro 2015]
- 6 (native and recombinant enzyme); Talaromyces variabilis [Crognale 2006]
- 6 (native enzyme); Aspergillus sp. [Karube 1977]
- 6 (natural GOD, pmr1DELTA-mutant-derived GOD,hyperglycosylated GOD expressed in wild-type cells of Saccharomyces cerevisiae); Aspergillus niger [Ko 2002]
- 6 (recombinant enzyme); Aspergillus niger [Meng 2014]
- 6 (under O2 and Ar at 37°C, recombinant enzyme yGOXpenag); Penicillium amagasakiense [Courjean 2011]
- 6.1; cellular organism [Schepartz 1964]
- 6.3 (immobilized on activated carbon); Aspergillus niger [Cho 1978]
- 6.5 (native enzyme); Aspergillus niger [Courjean 2011]
- 6.86 (glucose oxidase-immobilized polypyrrole/alginate films used as enzyme electrodes to test response to glucose solutions, cyclic voltammetry applied, performed in a one-compartment three electrode cell in 0.025 M PBS); Aspergillus niger [Chen 2008]
- 7; Penicillium sp. [Simpson 2007]
- 7 (assay at); Aspergillus niger [Yu 2014]
- 7 (in phosphate buffer); Talaromyces funiculosus [Semashko 2013]
- 7 (optimum of limonene transformation); Aspergillus niger [Trytek 2002]
- 7-8; Aspergillus niger [Hashemifard 2010]
- 7.2 (enzyme-pentacyanoferrate(III)-nucleophilic ligands-complex interaction assay); Aspergillus niger [Tetianec 2005]
- 7.5 (assay at); Streptomyces coelicolor [Van Hellemond 2009]

pH range:
- the pH correlation of enzyme activity and catalytic characteristics in various buffer systems (phosphate (pH 5.09.0), citrate (pH 3.05.0), citrate-phosphate (pH 3.09.0), and universal (pH 3.0-9.0)) are determined. The GOx is the most efficiently interacting with substrate (glucose) in phosphate buffer at pH 7.0; Talaromyces funiculosus [Semashko 2013]
- 1-7.5 (trend of the dependence of pH on peak current investigated in 0.1 M KCl solution, maximum amperometric response of hydrogen peroxide on the microelectrode dependent on pH over a range from 5.0 to 7.0); Aspergillus niger [Li 2008]
- 2-7 (the activities of modified GOD are about 40-55% of those of native GOD in the pH range tested (pH 2.0-7.0)); Aspergillus niger [Jo 2009]
- 2.5-8.5 (activity range, profile overview. 85% of maximal activity at pH 5.0, 51% activity at pH 7.0); Aspergillus niger [Jithendar 2015]
- 2.5-9 (immobilized on activated carbon); Aspergillus niger [Cho 1978]
- 3-8 (pH profile, overview); Penicillium adametzii [Eryomin 2006]
- 3-8 (pH-profiles, 54% of maximal activity at pH 3.0, 20% of maximal activity at pH 8.0 for the recombinant enzyme, 50% for the native enzyme, overview); Talaromyces variabilis [Crognale 2006]
- 3-9 (low activity at pH 3.0 and pH 9.0, high activity at pH 4.0-7.0 depending on the buffer system used); Talaromyces funiculosus [Semashko 2013]
- 3-9 (pH 3.0: about 45% of maximal activity, pH 9.0: about 40% of maximal activity, 10 min oxidation-assay of beta-D-glucose); Talaromyces funiculosus [Semashko 2003]
- 3.4-7.5 (soluble enzyme); Aspergillus niger [Cho 1978]
- 3.5-6.5; Aspergillus niger [Bankar 2009]
- 3.5-9 (activity range of wild-type and mutant enzymes, profile overview); Aspergillus niger [Kovacevic 2014]
- 4-7; Aspergillus niger [Wong 2008]
- 4-7 (more than 90% of activity maximum at pH 4.0 and 7.0); Aspergillus niger [Kalisz 1990]
- 4-7 (more than 90% of the maximum activity of glycosylated and deglycosylated enzyme form is observed between pH 4.0-7.0. Outside this range activity decreases rapidly); Aspergillus niger [Kalisz 1991]
- 4-8 (more than 88% of the maximum activity is observed between pH 4.0 and 8.0, outside this range the activity decreases dramatically); Aspergillus niger [Guo 2010]
- 4.5-10 (pH 4.5: about 85% of maximal activity, natural GOD and pmr1DELTA-mutant-derived GOD, about 90% of maximal activity, hyperglycosylated GOD expressed in wild-type cells of Saccharomyces cerevisiae, pH 10: about 75% of maximal activity, natural GOD and pmr1DELTA-mutant-derived GOD, about 90% of maximal activity, hyperglycosylated GOD expressed in wild-type cells of Saccharomyces cerevisiae); Aspergillus niger [Ko 2002]
- 4.5-6.5 (over 60% activity within this range at 50°C); Aspergillus niger [Tribst 2014]
- 4.5-7 (pH 4.5: about 60% of maximal activity, pH 7.0: about 50% of maximal activity); Aspergillus niger [Jagathy 2017]
- 4.9-8.9 (70% of maximal activity at pH 4.9 and pH 8.9); Penicillium sp. [Simpson 2007]
- 5-7.5 (under O2 and Ar at 37°C, recombinant enzyme yGOXpenag); Penicillium amagasakiense [Courjean 2011]
- 5.5-9 (80% of the maximal activity is observed in the pH 5.5-9.0 range); Aspergillus niger [Courjean 2011]
- 6-9 (over 80% of maximal activity within this range); Streptomyces coelicolor [Van Hellemond 2009]

References:
[Kelley 1988] Kelley, R.L.; Reddy, C.A. Glucose oxidase of Phanerochaete chrysosporium (1988), Methods Enzymol., 161, 307-316.
[Kelley 1986] Kelley, R.L.; Reddy, C.A. Purification and characterization of glucose oxidase from ligninolytic cultures of Phanerochaete chrysosporium (1986), J. Bacteriol., 166, 269-274.
[Demura 1989] Demura, M.; Asakura, T. Immobilization of glucose oxidase with Bombyx mori silk fibroin by only stretching treatment and its application to glucose sensor (1989), Biotechnol. Bioeng., 33, 598-603.
[Takegawa 1989] Takegawa, K.; Fujiwara, K.; Iwahara, S.; Yamamoto, K.; Tochikura, T. Effect of deglycosylation of N-linked sugar chains on glucose oxidase from Aspergillus niger (1989), Biochem. Cell Biol., 67, 460-464.
[Rogalski 1988] Rogalski, J.; Fiedurek, J.; Szczordrak, J.; Kapusta, K.; Leonowicz, A. Optimization of glucose oxidase synthesis in submerged cultures of Aspergillus niger G-13 mutant (1988), Enzyme Microb. Technol., 10, 508-511.
[Kozhukharova 1988] Kozhukharova, A.; Kirova, N.; Popova, Y.; Batsalova, K. Properties of glucose oxidase immobilized in gel of polyvinylalcohol (1988), Biotechnol. Bioeng., 32, 245-248.
[Eriksson 1987] Eriksson, K.O.; Kourteva, I.; Yao, K.; Liao, J.L.; Kilar, F.; Hjerten, S. Application of high-performance chromatographic and electrophoretic methods to the purification and characterization of glucose oxidase and catalase from Penicillium chrysogenum (1987), J. Chromatogr., 397, 239-249.
[Szajani 1987] Szajani, B.; Molnar, A.; Klamar, G.; Kalman, M. Preparation, characterization, and potential application of an immobilized glucose oxidase (1987), Appl. Biochem. Biotechnol., 14, 37-47.
[Woodward 1985] Woodward, J.; Wagner, M.; Lennon, K.W.; Zanin, G.; Scott, M. Coupling of glucose oxidase and Fenton's reaction for a simple and inexpensive assay of beta-glucosidase (1985), Enzyme Microb. Technol., 7, 449-453.
[Kunst 1984] Kunst, A.; Draeger, B.; Ziegenhorn, J. Colorimetric methods with glucose oxidase and peroxidase (1984), Methods Enzym. Anal. , 3rd Ed. (Bergmeyer, H. U. , ed. ), 6, 178-185.
[Alberti 1982] Alberti, B.N.; Klibanov, A.M. Preparative production of hydroquinone from benzoquinone catalysed by immobilized D-glucose oxidase (1982), Enzyme Microb. Technol., 4, 47-49.
[Cho 1978] Cho, Y.K.; Bailey, J.E. Immobilization of enzymes on activated carbon: Properties of immobilized glucoamylase, glucose oxidase, and gluconolactone (1978), Biotechnol. Bioeng., 20, 1651-1665.
[Karube 1977] Karube, I.; Hirano, K.I.; Suzuki, S. Glucose oxidase pellets (1977), Biotechnol. Bioeng., 19, 1233-1238.
[Nakamura 1976] Nakamura, S.; Hayashi, S.; Koga, K. Effect of periodate oxidation on the structure and properties of glucose oxidase (1976), Biochim. Biophys. Acta, 445, 294-308.
[Tsuge 1975] Tsuge, H.; Natsuaki, O.; Ohashi, K. Purification, properties, and molecular features of glucose oxidase from Aspergillus niger (1975), J. Biochem., 78, 835-843.
[Bright 1975] Bright, H.J.; Porter, D.J.T. Flavoprotein oxidases (1975), The Enzymes, 3rd Ed. (Boyer, P. D. , ed. ), 12, 421-505.
[Constantinides 1973] Constantinides, A.; Vieth, W.R.; Fernandes, P.M. Characterization of glucose oxidase immobilized on collagen (1973), Mol. Cell. Biochem., 1, 127-133.
[Pazur 1966] Pazur, J.H. Glucose oxidase from Aspergillus niger (1966), Methods Enzymol., 9, 82-87.
[Bentley 1963] Bentley, R. Glucose oxidase (1963), The Enzymes, 2nd Ed. (Boyer, P. D. , Lardy, H. , Myrbäck, K. , eds. ), 7, 567-586.
[Yoshimura 1971] Yoshimura, T.; Isemura, T. Subunit structure of glucose oxidase from Penicillium amagasakiense (1971), J. Biochem., 69, 839-846.
[Nakamatsu 1975] Nakamatsu, T.; Akamatsu, T.; Miyajima, R.; Shio, I. Microbial production of glucose oxidase (1975), Agric. Biol. Chem., 39, 1803-1811.
[Kalisz 1990] Kalisz, H.M.; Hecht, H.J.; Schomburg, D.; Schmid, R.D. Crystallization and preliminary X-ray diffraction studies of a deglycosylated glucose oxidase from Aspergillus niger (1990), J. Mol. Biol., 213, 207-209.
[Schepartz 1964] Schepartz, A.I.; Subers, M.H. Glucose oxidase of honey. I. Purification and some general properties of the enzyme (1964), Biochim. Biophys. Acta, 85, 228-237.
[Bright 1969] Bright, H.J.; Appleby, M. The pH dependence of the individual steps in the glucose oxidase reaction (1969), J. Biol. Chem., 244, 3625-3634.
[Kim 1991] Kim, J.M.; Schmid, R.D. Comparison of Penicillium amagasakiense glucose oxidase purified as glyco- and aglyco-proteins (1991), FEMS Microbiol. Lett., 78, 221-226.
[Shin 1993] Shin, K.S.; Youn, H.D.; Han, Y.H.; Kang, S.O.; Hah, Y.C. Purification and characterization of D-glucose oxidase from white-rot fungus Pleurotus ostreatus (1993), Eur. J. Biochem., 215, 747-752.
[Garzillo 1995] Garzillo, A.M.V.; Di Paolo, S.; Fenice, M.; Petruccioli, M.; Buonocore, V.; Federici, F. Production, purification and characterization of glucose oxidase from Penicillium variabile P16 (1995), Biotechnol. Appl. Biochem., 22, 169-178.
[Hatzinikolaou 1996] Hatzinikolaou, D.G.; Hansen, O.C.; Macris, B.J.; Tingey, A.; Kekos, D.; Goodenough, P.; Stougaard, P. A new glucose oxidase from Aspergillus niger: characterization and regulation studies of enzyme and gene (1996), Appl. Microbiol. Biotechnol., 46, 371-381.
[Kalisz 1997] Kalisz, H.M.; Hendle, J.; Schmid, R.D. Structural and biochemical properties of glycosylated and deglycosylated glucose oxidase from Penicillium amagasakiense (1997), Appl. Microbiol. Biotechnol., 47, 502-507.
[Rando 1997] Rando, D.; Kohring, G.W.; Giffhorn, F. Production, purification and characterization of glucose oxidase from a newly isolated strain of Penicillium pinophilum (1997), Appl. Microbiol. Biotechnol., 48, 34-40.
[Witt 1998] Witt, S.; Singh, M.; Kalisz, H.M. Structural and kinetic properties of nonglycosylated recombinant Penicillium amagasakiense glucose oxidase expressed in Escherichia coli (1998), Appl. Environ. Microbiol., 64, 1405-1411.
[Trytek 2002] Trytek, M.; Fiedurek, J. Biotransformation of D-limonene to carvone by means of glucose oxidase and peroxidase (2002), Acta Microbiol. Pol., 51, 57-62.
[Semashko 2003] Semashko, T.V.; Mikhailova, R.V.; Eremin, A.N. Extracellular glucose oxidase of Penicillium funiculosum 46.1 (2003), Appl. Biochem. Microbiol., 39, 368-374.
[Seymour 2002] Seymour, S.L.; Klinman, J.P. Comparison of rates and kinetic isotope effects using PEG-modified variants and glycoforms of glucose oxidase: the relationship of modification of the protein envelope to C-H activation and tunneling (2002), Biochemistry, 41, 8747-8758.
[Gouda 2003] Gouda, M.D.; Singh, S.A.; Rao, A.G.; Thakur, M.S.; Karanth, N.G. Thermal inactivation of glucose oxidase. Mechanism and stabilization using additives (2003), J. Biol. Chem., 278, 24324-24333.
[Ko 2002] Ko, J.H.; Hahm, M.S.; Kang, H.A.; Nam, S.W.; Chung, B.H. Secretory expression and purification of Aspergillus niger glucose oxidase in Saccharomyces cerevisiae mutant deficient in PMR1 gene (2002), Protein Expr. Purif., 25, 488-493.
[Eryomin 2006] Eryomin, A.N.; Makarenko, M.V.; Zhukovskaya, L.A.; Mikhailova, R.V. Isolation and characterization of extracellular glucose oxidase from Penicillium adametzii LF F-2044.1 (2006), Appl. Biochem. Microbiol., 42, 304-311.
[Tetianec 2005] Tetianec, L.; Kulys, J. Study of kinetics of Aspergillus niger glucose oxidase reaction with pentacyanoferrates containing nucleophilic ligands (2005), Biologija (Vilnius), 4, 43-47.
[Ferreira 2005] Ferreira, L.F.; Taqueda, M.E.; Converti, A.; Vitolo, M.; Pessoa, A. Purification of glucose oxidase from Aspergillus niger by liquid-liquid cationic reversed micelles extraction (2005), Biotechnol. Prog., 21, 868-874.
[Bhatti 2006] Bhatti, H.N.; Madeeha, M.; Asgher, M.; Batool, N. Purification and thermodynamic characterization of glucose oxidase from a newly isolated strain of Aspergillus niger (2006), Can. J. Microbiol., 52, 519-524.
[Crognale 2006] Crognale, S.; Pulci, V.; Brozzoli, V.; Petruccioli, M.; Federici, F. Expression of Penicillium variabile P16 glucose oxidase gene in Pichia pastoris and characterization of the recombinant enzyme (2006), Enzyme Microb. Technol., 39, 1230-1235.
[Kim 2005] Kim, H.; Kimura, S.; Ohno, N.; Okadome, M.; Takahashi, H.; Amachi, S.; Shinoyama, H.; Fujii, T. Purification of glucose oxidase and catalase produced by the apple blue mold, Penicillium expansum O-385-10, and their characteristics including the browning of apple fruit (2005), Jpn. J. Food Microbiol., 22, 10-16.
[Simpson 2007] Simpson, C.; Jordaan, J.; Gardiner, N.S.; Whiteley, C. Isolation, purification and characterization of a novel glucose oxidase from Penicillium sp. CBS 120262 optimally active at neutral pH (2007), Protein Expr. Purif., 51, 260-266.
[Jan 2006] Jan, U.; Khan, A.A.; Husain, Q. A study on the comparative stability of insoluble complexes of glucose oxidase obtained with concanavalin A and specific polyclonal antibodies (2006), World J. Microbiol. Biotechnol., 22, 1033-1039.
[Li 2008] Li, J.; Yu, J. Fabrication of Prussian Blue modified ultramicroelectrode for GOD imaging using scanning electrochemical microscopy (2008), Bioelectrochemistry, 72, 102-106.
[Chen 2008] Chen, S.; Chen, W.; Xue, G. Electrogeneration of polypyrrole/alginate films for immobilization of glucose oxidase (2008), Macromol. Biosci., 8, 478-483.
[Van Hellemond 2009] Van Hellemond, E.; Vermote, L.; Koolen, W.; Sonke, T.; Zandvoort, E.; Heuts, D.; Janssen, D.; Fraaije, M. Exploring the biocatalytic scope of alditol oxidase from Streptomyces coelicolor (2009), Adv. Synth. Catal., 351, 1523-1530.
[Guo 2010] Guo, Y.; Lu, F.; Zhao, H.; Tang, Y.; Lu, Z. Cloning and heterologous expression of glucose oxidase gene from Aspergillus niger Z-25 in Pichia pastoris (2010), Appl. Biochem. Biotechnol., 162, 498-509.
[Wong 2008] Wong, C.M.; Wong, K.H.; Chen, X.D. Glucose oxidase: natural occurrence, function, properties and industrial applications (2008), Appl. Microbiol. Biotechnol., 78, 927-938.
[van Bloois 2009] van Bloois, E.; Winter, R.T.; Janssen, D.B.; Fraaije, M.W. Export of functional Streptomyces coelicolor alditol oxidase to the periplasm or cell surface of Escherichia coli and its application in whole-cell biocatalysis (2009), Appl. Microbiol. Biotechnol., 83, 679-687.
[Bankar 2009] Bankar, S.B.; Bule, M.V.; Singhal, R.S.; Ananthanarayan, L. Glucose oxidase - an overview (2009), Biotechnol. Adv., 27, 489-501.
[Jo 2009] Jo, S.M.; Lee, H.Y.; Kim, J.C. Glucose-sensitivity of liposomes incorporating conjugates of glucose oxidase and poly(N-isopropylacrylamide-co-methacrylic acid-co-octadecylacrylate) (2009), Int. J. Biol. Macromol., 45, 421-426.
[Hashemifard 2010] Hashemifard, N.; Mohsenifar, A.; Ranjbar, B.; Allameh, A.; Lotfi, A.S.; Etemadikia, B. Fabrication and kinetic studies of a novel silver nanoparticles-glucose oxidase bioconjugate (2010), Anal. Chim. Acta, 675, 181-184.
[Altikatoglu 2010] Altikatoglu, M.; Basaran, Y.; Arioz, C.; Ogan, A.; Kuzu, H. Glucose oxidase-dextran conjugates with enhanced stabilities against temperature and pH (2010), Appl. Biochem. Biotechnol., 160, 2187-2197.
[Bhatti 2009] Bhatti, H.; Saleem, N. Characterization of glucose oxidase from Penicillium notatum (2009), Food Technol. Biotechnol., 47, 331-335.
[Courjean 2011] Courjean, O.; Mano, N. Recombinant glucose oxidase from Penicillium amagasakiense for efficient bioelectrochemical applications in physiological conditions (2011), J. Biotechnol., 151, 122-129.
[Afshar 2010] Afshar, K.; Dufresne, P.J.; Pan, L.; Merkx-Jacques, M.; Bede, J.C. Diet-specific salivary gene expression and glucose oxidase activity in Spodoptera exigua (Lepidoptera: Noctuidae) larvae (2010), J. Insect Physiol., 56, 1798-1806.
[Cao 2012] Cao, X.; Li, Y.; Zhang, Z.; Yu, J.; Qian, J.; Liu, S. Catalytic activity and stability of glucose oxidase/horseradish peroxidase co-confined in macroporous silica foam (2012), Analyst, 137, 5785-5791.
[Tang 2012] Tang, Q.; Hu, Y.; Kang, L.; Wang, C.Z. Characterization of glucose-induced glucose oxidase gene and protein expression in Helicoverpa armigera larvae (2012), Arch. Insect Biochem. Physiol., 79, 104-119.
[Ritter 2013] Ritter, D.W.; Roberts, J.R.; McShane, M.J. Glycosylation site-targeted PEGylation of glucose oxidase retains native enzymatic activity (2013), Enzyme Microb. Technol., 52, 279-285.
[Kagan 2013] Kagan, M.; Kivirand, K.; Rinken, T. Modulation of enzyme catalytic properties and biosensor calibration parameters with chlorides: Studies with glucose oxidase (2013), Enzyme Microb. Technol., 53, 278-282.
[Seehuber 2013] Seehuber, A.; Dahint, R. Conformation and activity of glucose oxidase on homogeneously coated and nanostructured surfaces (2013), J. Phys. Chem. B, 117, 6980-6989.
[Zhang 2011] Zhang, Y.; Rochefort, D. Activity, conformation and thermal stability of laccase and glucose oxidase in poly(ethyleneimine) microcapsules for immobilization in paper (2011), Process Biochem., 46, 993-1000.
[Witt 2000] Witt, S.; Wohlfahrt, G.; Schomburg, D.; Hecht, H.-J.; Kalisz, H.M. Conserved arginine-516 of Penicillium amagasakiense glucose oxidase is essential for the efficient binding of beta-D-glucose (2000), Biochem. J., 347, 553-559.
[Kalisz 1991] Kalisz, H.M.; Hecht, H.J.; Schomburg, D.; Schmid, R.D. Effects of carbohydrate depletion on the structure, stability and activity of glucose oxidase from Aspergillus niger (1991), Biochim. Biophys. Acta, 1080, 138-142.
[Semashko 2013] Semashko, T.; Mikhailova, R.; Ramanaviciene, A.; Ramanavicius, A. Specificity of glucose oxidase from Penicillium funiculosum 46.1 towards some redox mediators (2013), Appl. Biochem. Biotechnol., 171, 1739-1749 .
[Ansari 2016] Ansari, Z.; Karimi, A.; Ebrahimi, S.; Emami, E. Improvement in ligninolytic activity of Phanerochaete chrysosporium cultures by glucose oxidase (2016), Biochem. Eng. J., 105, 332-338 .
[Yu 2014] Yu, J.; Zhang, Y.; Liu, S. Enzymatic reactivity of glucose oxidase confined in nanochannels (2014), Biosens. Bioelectron., 55, 307-312 .
[Halalipour 2017] Halalipour, A.; Duff, M.R.; Howell, E.E.; Reyes-De-Corcuera, J.I. Glucose oxidase stabilization against thermal inactivation using high hydrostatic pressure and hydrophobic modification (2017), Biotechnol. Bioeng., 114, 516-525 .
[Suraniti 2013] Suraniti, E.; Courjean, O.; Gounel, S.; Tremey, E.; Mano, N. Uncovering and redesigning a key amino acid of glucose oxidase for improved biotechnological applications (2013), Electroanalysis, 25, 606-611 .
[Balistreri 2016] Balistreri, N.; Gaboriau, D.; Jolivalt, C.; Launay, F. Covalent immobilization of glucose oxidase on mesocellular silica foams Characterization and stability towards temperature and organic solvents (2016), J. Mol. Catal. B, 127, 26-33 .
[Xu 2017] Xu, G.; Xu, Y.; Li, A.; Chen, T.; Liu, J. Enzymatic bioactivity investigation of glucose oxidase modified with hydrophilic or hydrophobic polymers via in situ RAFT polymerization (2017), J. Polym. Sci. A, 55, 1289-1293 .
[Meng 2014] Meng, Y.; Zhao, M.; Yang, M.; Zhang, Q.; Hao, J.; Meng, Y. Production and characterization of recombinant glucose oxidase from Aspergillus niger expressed in Pichia pastoris (2014), Lett. Appl. Microbiol., 58, 393-400 .
[Kovacevic 2014] Kovacevic, G.; Blazic, M.; Draganic, B.; Ostafe, R.; Gavrovic-Jankulovic, M.; Fischer, R.; Prodanovic, R. Cloning, heterologous expression, purification and characterization of M12 mutant of Aspergillus niger glucose oxidase in yeast Pichia pastoris KM71H (2014), Mol. Biotechnol., 56, 305-311 .
[Marin-Navarro 2015] Marin-Navarro, J.; Roupain, N.; Talens-Perales, D.; Polaina, J. Identification and structural analysis of amino acid substitutions that increase the stability and activity of Aspergillus niger glucose oxidase (2015), PLoS ONE, 10, e0144289 .
[Tribst 2014] Tribst, A.A.; Cota, J.; Murakami, M.T.; Cristianini, M. Effects of high pressure homogenization on the activity, stability, kinetics and three-dimensional conformation of a glucose oxidase produced by Aspergillus niger (2014), PLoS ONE, 9, e103410 .
[Blazic 2013] Blazic, M.; Kovacevic, G.; Prodanovic, O.; Ostafe, R.; Gavrovic-Jankulovic, M.; Fischer, R.; Prodanovic, R. Yeast surface display for the expression, purification and characterization of wild-type and B11 mutant glucose oxidases (2013), Protein Expr. Purif., 89, 175-180 .
[Jithendar 2015] Jithendar, T.; Sairam, K.; Verma, V. Research journal of pharmaceutical, biological and chemical sciences purification, characterization, thermostability and shelf life studies of glucose oxidase from Aspergillus niger PIL7 (2015), Res. J. Pharm. Biol. Chem. Sci., 6, 1666-1678 .
[Vuong 2016] Vuong, T.V.; Foumani, M.; MacCormick, B.; Kwan, R.; Master, E.R. Direct comparison of gluco-oligosaccharide oxidase variants and glucose oxidase substrate range and H2O2 stability (2016), Sci. Rep., 6, 37356 .
[Sattari 2013] Sattari, Z.; Pourfaizi, H.; Dehghan, G.; Amani, M.; Moosavi-Movahedi, A. Thermal inactivation and conformational lock studies on glucose oxidase (2013), Struct. Chem., 24, 1105-1110 .
[Yuivar 2017] Yuivar, Y.; Barahona, S.; Alcaino, J.; Cifuentes, V.; Baeza, M. Biochemical and thermodynamical characterization of glucose oxidase, invertase, and alkaline phosphatase secreted by antarctic yeasts (2017), Front. Mol. Biosci., 4, 86 .
[Kriaa 2020b] Kriaa, M.; Hammami, I.; Sahnoun, M.; Azebou, M.; Triki, M.; Kammoun, R. Purification, biochemical characterization and antifungal activity of a novel Aspergillus tubingensis glucose oxidase steady on broad range of pH and temperatures (2020), Bioprocess Biosyst. Eng., 38, 2155-2166 .
[Belyad 2018] Belyad, F.; Karkhanei, A.A.; Raheb, J. Expression, characterization and one step purification of heterologous glucose oxidase gene from Aspergillus niger ATCC 9029 in Pichia pastoris (2018), EuPA Open Proteom., 19, 1-5 .
[Ge 2020] Ge, J.; Jiang, X.; Liu, W.; Wang, Y.; Huang, H.; Bai, Y.; Su, X.; Yao, B.; Luo, H. Characterization, stability improvement, and bread baking applications of a novel cold-adapted glucose oxidase from Cladosporium neopsychrotolerans SL16 (2020), Food Chem., 310, 125970 .
[Yuan 2020] Yuan, M.; Ning, C.; Yang, S.; Liang, Q.; Mou, H.; Liu, Z. A new cold-active glucose oxidase from Penicillium high-level expression and application in fish preservation (2020), Front. Microbiol., 11, 606007 .
[Khadivi Derakshan 2017] Khadivi Derakshan, F.; Darvishi, F.; Dezfulian, M.; Madzak, C. Expression and characterization of glucose oxidase from Aspergillus niger in Yarrowia lipolytica (2017), Mol. Biotechnol., 59, 307-314 .
[Jagathy 2017] Jagathy, K.; Kalpana, K.; Rajeshkumar, S. Production, optimization, characterization and immobilization of glucose oxidase from Aspergillus species (2017), Res. J. Pharm. Technol., 10, 1924-1928 .
[Wu 2017] Wu, Y.; Chu, L.; Liu, W.; Jiang, L.; Chen, X.; Wang, Y.; Zhao, Y. The screening of metal ion inhibitors for glucose oxidase based on the peroxidase-like activity of nano-Fe3O4 (2017), RSC Adv., 7, 47309-47315 .